# CMK2

Organism: Saccharomyces cerevisiae S288C
Source: Gene Ontology annotations (SGD)

Targets (1):
- CMK2 (S000005376), calmodulin-dependent protein kinase CMK2: target of calcium/calmodulin-dependent protein kinase activity, direct assay, PMID 2061341

Regulator gene: S000005376, calmodulin-dependent protein kinase CMK2
